(E,E,E,E,E,E,E,Z,Z) decaprenyl mannose phosphate (cpd15943) in ModelSEED biochemistry

formula C56H92O9P, charge -1, mass 939.0

BiGG decdman1p_tb

Formed in:
- GDP-mannose + (E,E,E,E,E,E,E,Z,Z) decaprenyl phosphate <=> GDP + H+ + (E,E,E,E,E,E,E,Z,Z) decaprenyl mannose phosphate (rxn10751)
Consumed in:
- acyl phosphatidylinositol mannoside di-mannose (tuberculosis) + (E,E,E,E,E,E,E,Z,Z) decaprenyl mannose phosphate <=> acyl phosphatidylinositol mannoside tri-mannose (tuberculosis) + (E,E,E,E,E,E,E,Z,Z) decaprenyl phosphate (rxn10677)
- acyl phosphatidylinositol mannoside tri-mannose (tuberculosis) + (E,E,E,E,E,E,E,Z,Z) decaprenyl mannose phosphate <=> acyl phosphatidylinositol mannoside tetra-mannose (tuberculosis) + (E,E,E,E,E,E,E,Z,Z) decaprenyl phosphate (rxn10696)